Reaction: H2O + Lys(2,4-dinitrophenyl)-Pro-Pro-NH-CH2-CH2-NH-2-aminobenzoyl dihydrochloride <-> Pro-Pro-NH-CH2-CH2-NH-2-aminobenzoyl dihydrochloride + Dinitrophenyl-lysine (SABIO-RK)

Homo sapiens: Xaa-Pro aminopeptidase (EC 3.4.11.9). Source: Kininase activity in human platelets: cleavage of the Arg1-Pro2 bond of bradykinin by aminopeptidase P (PMID 1510698).
  - Lys(2,4-dinitrophenyl)-Pro-Pro-NH-CH2-CH2-NH-2-aminobenzoyl dihydrochloride + H2O => Pro-Pro-NH-CH2-CH2-NH-2-aminobenzoyl dihydrochloride + Dinitrophenyl-lysine; tissue platelet; activated by Mn2+; rate law Michaelis-Menten; pH 8, 40 °C; concentration(Lys(2,4-dinitrophenyl)-Pro-Pro-NH-CH2-CH2-NH-2-aminobenzoyl dihydrochloride) 2e-05 to 0.0002 M, Km(Lys(2,4-dinitrophenyl)-Pro-Pro-NH-CH2-CH2-NH-2-aminobenzoyl dihydrochloride) 4.7e-05 ± 2e-06 M, concentration(Mn2+) 0.0019 M